MNXR129542: beta-lactamase

Reaction: epicillin + H2O = Substituted beta-amino acid
Not balanced or not checked.
Compounds:
- epicillin (MNXM52302; chebi:58974), C16H21N3O4S, charge 0, SMILES CC1(C)S[C@@H]2[C@H](NC(=O)[C@H](N)C3=CCC=CC3)C(=O)N2[C@H]1C(=O)O
- H2O (WATER; mnx:WATER), H2O, charge 0, SMILES [H]O[H]
- Substituted beta-amino acid (MNXM740674; sabiorkM:6865)
EC numbers: 3.5.2.6 (beta-lactamase)

The same reaction in each source database:
- SABIO-RK 10234: H2O + Epicillin = Substituted beta-amino acid
